TARBP2: innate immunity interactions
Curated in InnateDB. Organism: Homo sapiens.

- APP interacts with TARBP2 (physical association). protein array, PMID 21832049
- Complex of 37 interactors (physical association). anti tag coimmunoprecipitation, epithelial cell, embryonic kidney cell line, PMID 21903422
- ZMAT3 interacts with TARBP2 (physical association). anti tag coimmunoprecipitation, epithelial cell, embryonic kidney cell line, PMID 26186194